aminopropylcadaverine biosynthesis

Source: MetaCyc pathway diagram

Processes:
1. lys + H+ => CO2 + cadaverine
   catalysed by: CadA (needs or is activated by PLP) (inhibited by 6-aminohexanoate, ppGpp); DesA; LdcC (needs or is activated by PLP) (inhibited by pppGpp, putrescine, ppGpp, spermidine); Ldc (inhibited by DL -α-difluoromethyllysine, difluoromethylornithine); BibA; L-lysine decarboxylase; lysine decarboxylase [chloroplast] (needs or is activated by PLP [chloroplast], Fe2+ [chloroplast])
2. dAdoMet + cadaverine => aminopropylcadaverine + S-methyl-5'-thioadenosine + H+
   catalysed by: SpeE

Identifier: PWY0-1303
